Working Model to explain the role of LODIS on the regulation of Fe acquisition genes
A Shoot Fe Signaling Pathway Requiring the OPT3 Transporter Controls GSNO Reductase and Ethylene in Arabidopsis thaliana Roots. María J. García, et al. Front Plant Sci. 2018;9:1325. PMC6142016, F12

Working Model to explain the role of LODIS on the regulation of Fe acquisition genes. Once inside roots, Fe is translocated to leaves through the xylem, bound to citrate (provided by the FRD3 transporter). In shoots, some Fe (either as free ions or in chelated form) can enter the phloem through the OPT3 transporter, and moves back to roots bound to a chelating agent (forming LODIS). In roots, LODIS could negatively affect ethylene synthesis and signaling, and GSNOR expression and/or activity, which can lead to enhanced GSNO. Besides LODIS, which would act as a repressor of Fe responses, some other shoot signals, like sucrose and auxin, would act as activators of Fe responses through NO (). The possible relationship of ethylene, NO, GSH, GSNOR, and GSNO is depicted in more detail in Figure . In green are components whose expression, activity and/or content is known to increase under Fe deficiency while in red are components whose expression, activity, and/or content is known to increase under Fe sufficiency. chel, chelating agent; GSH, glutathione; GSNO, S-nitrosogluthatione; GSNOR, GSNOR reductase; ET, ethylene; ETresp, ethylene response; Met, methionine (→: promotion; : inhibition).
